# 6G-fructosyltransferase
EC 2.4.1.243
Class: Transferases > Glycosyltransferases > Hexosyltransferases
Systematic name: 1F-oligo[beta-D-fructofuranosyl-(2->1)-]sucrose 6G-beta-D-fructotransferase
Also called: fructan:fructan 6G-fructosyltransferase; 1F(1-beta-D-fructofuranosyl)m sucrose:1F(1-beta-D-fructofuranosyl)nsucrose 6G-fructosyltransferase; 6G-FFT; 6G-FT; 6G-fructotransferase

Reaction
[1-beta-D-fructofuranosyl-(2->1)-]m+1-alpha-D-glucopyranoside + [1-beta-D-fructofuranosyl-(2->1)-]n-alpha-D-glucopyranoside = [1-beta-D-fructofuranosyl-(2->1)-]m-alpha-D-glucopyranoside + [1-beta-D-fructofuranosyl-(2->1)-]n-beta-D-fructofuranosyl-(2->6)-alpha-D-glucopyranoside (m > 0
n >= 0)

Substrates
[1-beta-D-fructofuranosyl-(2->1)-]m+1-alpha-D-glucopyranoside; [1-beta-D-fructofuranosyl-(2->1)-]n-alpha-D-glucopyranoside

Products
[1-beta-D-fructofuranosyl-(2->1)-]m-alpha-D-glucopyranoside; [1-beta-D-fructofuranosyl-(2->1)-]n-beta-D-fructofuranosyl-(2->6)-alpha-D-glucopyranoside (m > 0; n >= 0)

Comment
Inulins are polysaccharides consisting of linear or branched D-fructofuranosyl chains attached to the fructosyl residue of sucrose by a beta(2->1) linkage. This enzyme catalyses the transfer of the terminal (2->1)-linked -D-fructosyl group of an inulin chain onto O-6 position of the glucose residue of another inulin molecule [1]. For example, if 1-kestose [1F-(beta-D-fructofuranosyl)sucrose] is both the donor and recipient in the reaction shown above, i.e., if m = 1 and n = 1, then the products will be sucrose and 6G-di-beta-D-fructofuranosylsucrose. In this notation, the superscripts F and G are used to specify whether the fructose or glucose residue of the sucrose carries the substituent. Alternatively, this may be indicated by the presence and/or absence of primes (see {iupac/2carb/36#362::http://www.chem.qmul.ac.uk/iupac/2carb/36.html#362}). Sucrose cannot be a donor substrate in the reaction (i.e. m cannot be zero) and inulin cannot act as an acceptor. Side reactions catalysed are transfer of a beta-D-fructosyl group between compounds of the structure 1F-(1-beta-D-fructofuranosyl)m-6G-(1-beta-D-fructofuranosyl)n sucrose, where m >= 0 and n = 1 for the donor, and m >= 0 and n >= 0 for the acceptor.

Orthologs
6(G)-fructosyltransferase (FT1, K21352)

History
EC 2.4.1.243 created 2006

References
Shiomi N. Purification and characterisation of 6G-fructosyltransferase from the roots of asparagus (Asparagus officinalis L.). Carbohydr Res 96:281-292 (1981)
Shiomi N. Reverse reaction of fructosyl transfer catalysed by asparagus 6G-fructosyltransferase. Carbohydr Res 106:166-169 (1982)
Shiomi N and Ueno K. Cloning and expression of genes encoding fructosyltransferases from higher plants in food technology. J Appl Glycosci 51:177-183 (2004)
Ueno K et al. Molecular characterization and expression of a cDNA encoding fructan:fructan 6G-fructosyltransferase from asparagus (Asparagus officinalis). New Phytol 165:813-24 (2005) PMID:15720693
